Organism: Homo sapiens
Source: PhosphoSitePlus disease-associated sites

Proteins with other changes (1):
- MEFV (MEFV innate immunity regulator, pyrin): S242-p mutation of site; PMID 27030597

Disease: PAAND
